Regulator: ERCC3 (ERCC excision repair 3, TFIIH core complex helicase subunit)
Species: Homo sapiens
Database: CollecTRI2
Regulator class: candidate transcription cofactor
Content: signed links from curated resources and from text mining of abstracts (ExTRI2); counts in brackets are statements of an increase or a decrease

Activated targets (10):
- C1D (C1D nuclear receptor corepressor): ExTRI2 (3 up, 0 down); PMID 20530579
- TERT (telomerase reverse transcriptase): ExTRI2; PMID 19106100
- XIAP (X-linked inhibitor of apoptosis): ExTRI2; PMID 35819261
- CDKN1A (cyclin dependent kinase inhibitor 1A): ExTRI2; PMID 16914395
- TP53 (tumor protein p53): ExTRI2; PMID 16914395
- ATM (ATM serine/threonine kinase): ExTRI2; PMID 28592488
- CFLAR (CASP8 and FADD like apoptosis regulator): ExTRI2; PMID 35819261
- ATR (ATR checkpoint kinase): ExTRI2 (2 up, 0 down); PMID 31554014, 28592488
- TYR (tyrosinase): ExTRI2; PMID 22615732
- MCL1 (MCL1 apoptosis regulator, BCL2 family member): ExTRI2; PMID 35819261

Repressed targets (3):
- KAT2A (lysine acetyltransferase 2A): ExTRI2; PMID 30894545
- MYC (MYC proto-oncogene, bHLH transcription factor): ExTRI2 (4 up, 4 down); PMID 15601838, 22926519, 11239393, 16452196, 19273283, 29523159, 16628215, 16914395 and 1 more
- PUF60 (poly(U) binding splicing factor 60): ExTRI2; PMID 10882074

Targets with no sign in the literature, given a positive sign by the database's default rules (1):
- ERCC2 (ERCC excision repair 2, TFIIH core complex helicase subunit): ExTRI2; PMID 21176161
